Pathway figure: Galactose metabolism and proposed pathophysiology
Paper: Assessment of Long‐Term Safety and Efficacy of Purple Sweet Potato Color (PSPC) and Myo‐Inositol (MI) Treatment for Motor Related and Behavioral Phenotypes in a Mouse Model of Classic Galactosemia. Olivia Bellagamba, et al. J Inherit Metab Dis. 2025 Feb 02;48(2). PMC11788002, F1
Automatic matches of the figure's words to Homo sapiens gene names (unchecked): GALK1, GALE, GALT

Caption: Galactose metabolism and proposed pathophysiology. Galactose is converted to glucose‐1‐phosphate (Glc‐1‐P) through the action of three sequential enzymes: Galactokinase (GALK1), galactose‐1‐phosphate uridylyltransferase (GALT), and UDP‐galactose 4′‐epimerase (GALE). Alternatively, galactose can be reduced to galactitol by aldose reductase, oxidized to galactonate, presumably by galactose dehydrogenase, or be converted into UDP‐Glc, via the pyrophosphorylase pathway, through the sequential activities of GALK1, UDP‐glucose/galactose pyrophosphorylase (UGP), and GALE. The pathophysiology of classic galactosemia (CG) involves a complex interplay of multiple factors. The accumulation of toxic metabolites, aberrant glycosylation, myo‐inositol deficiency, endoplasmic reticulum (ER) stress and oxidative stress, and signaling pathway alterations plays a central role in the pathophysiology of CG. Elevated Gal‐1‐P levels can suppress IMPase1 activity, which is responsible for converting L‐myo‐inositol‐1‐phosphate to free myo‐inositol, thus reducing intracellular myo‐inositol concentrations. The buildup of galactitol creates osmotic stress, potentially leading to decreased SMIT1 transcription, a myo‐inositol cotransporter, further exacerbating the intracellular myo‐inositol shortage. This deficiency in myo‐inositol and subsequent changes in inositide signaling can disrupt calcium homeostasis and induce ER stress, which is linked to apoptosis and reduced PI3K/Akt signaling. Additionally, Gal‐1‐P and abnormal glycosylation may contribute to ER stress
